dihydrokainic acid
Rattus norvegicus, Comparative Toxicogenomics Database, MeSH C020889

Effects on cell and tissue processes:
- dihydrokainic acid inhibits the reaction [sodium bisulfide inhibits the reaction [cobaltous chloride results in increased apoptotic process]], in PC12 Cells (PMID 22895544)
- dihydrokainic acid inhibits the reaction [sodium bisulfide inhibits the reaction [cobaltous chloride results in decreased cell population proliferation]], in PC12 Cells (PMID 22895544)
- dihydrokainic acid affects L-glutamate import, in Astrocytes, Cells, Cultured (PMID 21748807)
- [dihydrokainic acid affects L-glutamate import] which affects the uptake of Glutamic Acid, in Astrocytes, Cells, Cultured (PMID 21748807)
- dihydrokainic acid inhibits the reaction [sodium bisulfide inhibits the reaction [cobaltous chloride affects regulation of mitochondrial membrane potential]], in PC12 Cells (PMID 22895544)
